Curated chemical-gene interactions, Comparative Toxicogenomics Database
Organism: Rattus norvegicus

The compound results in decreased expression of protein:
- Lep (PMID 27760213)

Interactions in context:
- the compound inhibits the reaction [Chlorpyrifos results in increased expression of GPT protein] (PMID 27760213)
- the compound affects the reaction [Chlorpyrifos results in decreased expression of INSB protein] (PMID 27760213)

Effects on cell and tissue processes:
- the compound inhibits the reaction [Fructose results in increased regulation of blood pressure], in Cardiovascular System (PMID 18358572)
- [stevioside co-treated with the compound] results in increased regulation of plasma lipoprotein particle levels, in Serum (PMID 21089163)
- [[Gentamicins affects xenobiotic export from cell] which affects renal tubular secretion] which affects the secretion of the compound, in Kidney, Urine (PMID 29460972)
- Chlorpyrifos inhibits the reaction [[the compound affects short-chain fatty acid metabolic process] which results in increased abundance of Butyric Acid], in Digestive System (PMID 27760213)
- Chlorpyrifos inhibits the reaction [[the compound affects short-chain fatty acid metabolic process] which results in increased abundance of Fatty Acids, Volatile], in Digestive System (PMID 27760213)
- Chlorpyrifos inhibits the reaction [[[the compound affects short-chain fatty acid metabolic process] which results in increased abundance of Fatty Acids, Volatile] which results in increased abundance of Butyric Acid], in Digestive System (PMID 27760213)
- the compound affects short-chain fatty acid metabolic process, in Digestive System (PMID 27760213)
- [the compound affects short-chain fatty acid metabolic process] which results in increased abundance of Butyric Acid, in Digestive System (PMID 27760213)
- [the compound affects short-chain fatty acid metabolic process] which results in increased abundance of Fatty Acids, Volatile, in Digestive System (PMID 27760213)
- [[the compound affects short-chain fatty acid metabolic process] which results in increased abundance of Fatty Acids, Volatile] which results in increased abundance of Butyric Acid, in Digestive System (PMID 27760213)
- the compound inhibits the reaction [[Chlorpyrifos affects triglyceride metabolic process] which results in increased abundance of Triglycerides], in Plasma (PMID 27760213)

Compound: Inulin (MeSH D007444)
